Ortholog: eIF-2-alpha kinase activator
KEGG ortholog K28917
Symbol: GCN1

Genes in model organisms
* Homo sapiens (human): GCN1
* Drosophila melanogaster (fruit fly): l(3)80Fj
